INPP5D: innate immunity interactions
Curated in InnateDB. Organism: Homo sapiens.

INPP5D physically associates with CDKN1A (physical association; CDKN1A DNA). anti bait coimmunoprecipitation, monocyte, histiocytic lymphoma cell, PMID 19322021
XIAP physically associates with INPP5D (physical association). anti bait coimmunoprecipitation, monocyte, peripheral blood, PMID 22815893